A biochemical reaction

[Equation]
CMP-N-acetylneuraminate + Lactosylceramide <=> CMP + GM3

[Compounds]
- CMP (C00055, C9H14N3O8P)
- CMP-N-acetylneuraminate (C00128, C20H31N4O16P)
- Lactosylceramide (C01290, C31H56NO13R)
- GM3 (C04730, C42H73N2O21R)

[Substrate-product pairs]
- CMP / CMP-N-acetylneuraminate (RC00009)
- Lactosylceramide / GM3 (RC00077)

The reaction described above: CMP-N-acetylneuraminate:lactosylceramide alpha-2,3-N-acetylneuraminyltransferase
KEGG reaction R03488

[Enzymes]
- 2.4.99.10 Transferred to (EC 2.4.3.9)

[Comment]
- Same as: R05937

[Cross-references]
- RHEA: 18420
